Phenylephrine (part 3 of 7)
Rattus norvegicus, Comparative Toxicogenomics Database, MeSH D010656

- Cyclosporine inhibits the reaction [Phenylephrine results in increased phosphorylation of and results in increased activity of MAPK3 protein] (PMID 16513848)
- Docosahexaenoic Acids inhibits the reaction [Phenylephrine results in increased phosphorylation of and affects the localization of MAPK3 protein] (PMID 15258898)
- latrunculin B inhibits the reaction [Phenylephrine results in increased phosphorylation of and results in increased activity of MAPK3 protein] (PMID 11739382)
- N-(2-methyl-4,5-bis(methylsulfonyl)benzoyl)guanidine inhibits the reaction [Phenylephrine results in increased phosphorylation of and results in increased activity of MAPK3 protein] (PMID 16513848)
- N-(2(R)-2-(hydroxamidocarbonylmethyl)-4-methylpentanoyl)-L-tryptophan methylamide inhibits the reaction [Phenylephrine results in increased phosphorylation of MAPK3 protein] (PMID 16760267)
- Phenylephrine results in increased phosphorylation of and affects the localization of MAPK3 protein (PMID 15258898)
- Phenylephrine results in increased phosphorylation of and results in increased activity of MAPK3 protein (PMID 10888249, 11705990, 11739382)
- [Phenylephrine results in increased phosphorylation of MAPK3 protein] which affects the expression of TGFB1I1 protein (PMID 19540241)
- Prazosin inhibits the reaction [Phenylephrine results in increased activity of MAPK3 protein] (PMID 12513686)
- Prazosin inhibits the reaction [Phenylephrine results in increased phosphorylation of MAPK3 protein] (PMID 18445782)
- RGS2 protein inhibits the reaction [Phenylephrine results in increased phosphorylation of and results in increased activity of MAPK3 protein] (PMID 16517124)
- Ro 31-8220 inhibits the reaction [Phenylephrine results in increased phosphorylation of and results in increased activity of MAPK3 protein] (PMID 16877402)
- rottlerin inhibits the reaction [Phenylephrine results in increased activity of MAPK3 protein] (PMID 12720544)
- rottlerin promotes the reaction [Phenylephrine results in increased phosphorylation of MAPK3 protein] (PMID 14975926)
- RTKI cpd inhibits the reaction [Phenylephrine results in increased phosphorylation of and results in increased activity of MAPK3 protein] (PMID 14676212)
- Ruthenium Red inhibits the reaction [Phenylephrine results in increased phosphorylation of and results in increased activity of MAPK3 protein] (PMID 16513848)
- SLC9A1 protein promotes the reaction [Phenylephrine results in increased phosphorylation of and results in increased activity of MAPK3 protein] (PMID 16513848)
- U 0126 inhibits the reaction [Phenylephrine results in increased activity of MAPK3 protein] (PMID 12513686)
- Y 27632 inhibits the reaction [Phenylephrine results in increased phosphorylation of and results in increased activity of MAPK3 protein] (PMID 11739382)
- Phenylephrine results in increased phosphorylation of and results in increased activity of MAPK8 protein (PMID 16517124, 16809552)
- RGS2 protein promotes the reaction [Phenylephrine results in increased phosphorylation of and results in increased activity of MAPK8 protein] (PMID 16517124)
- MAPK8IP1 protein affects the susceptibility to Phenylephrine (PMID 11513749)
- MAPK8IP1 protein inhibits the reaction [Phenylephrine results in increased expression of MYH7 mRNA] (PMID 11513749)
- MAPK8IP1 protein inhibits the reaction [Phenylephrine results in increased expression of MYL2 mRNA] (PMID 11513749)
- MAPK8IP1 protein inhibits the reaction [Phenylephrine results in increased expression of NPPA mRNA] (PMID 11513749)
- MBF1 protein affects the susceptibility to Phenylephrine (PMID 12729799)
- MBF1 protein promotes the reaction [Phenylephrine results in increased expression of NPPA protein] (PMID 12729799)
- 4-(4-fluorophenyl)-2-(4-hydroxyphenyl)-5-(4-pyridyl)imidazole inhibits the reaction [Phenylephrine results in increased expression of MEF2C mRNA] (PMID 10737771)
- KN 62 inhibits the reaction [Phenylephrine results in increased expression of MEF2C mRNA] (PMID 10737771)
- MEKK1 protein affects the reaction [Phenylephrine results in increased expression of NPPA mRNA] (PMID 10727428)
- N-(2-methyl-4,5-bis(methylsulfonyl)benzoyl)guanidine inhibits the reaction [Phenylephrine results in decreased expression of MFN2 protein] (PMID 20886221)
- Ruthenium Red inhibits the reaction [Phenylephrine results in decreased expression of MFN2 protein] (PMID 20886221)
- MMP2 protein affects the susceptibility to [Phenylephrine co-treated with Oxygen deficiency] (PMID 16980344)
- MOV10L1 protein inhibits the reaction [Phenylephrine results in increased expression of NPPA mRNA] (PMID 11854500)
- MOV10L1 protein inhibits the reaction [Phenylephrine results in increased expression of NPPB mRNA] (PMID 11854500)
- Prazosin inhibits the reaction [Phenylephrine results in decreased expression of MYH6 mRNA] (PMID 11577024, 17592507)
- THRA protein affects the reaction [Phenylephrine results in decreased expression of MYH6 protein] (PMID 11577024)
- Triiodothyronine inhibits the reaction [Phenylephrine results in decreased expression of MYH6 mRNA] (PMID 11577024)
- anacardic acid inhibits the reaction [Phenylephrine results in increased expression of MYH7 mRNA] (PMID 15593114)
- Colforsin inhibits the reaction [Phenylephrine results in increased expression of MYH7 mRNA] (PMID 18851973)
- HS 142-1 promotes the reaction [Phenylephrine results in increased expression of MYH7 mRNA] (PMID 10642269)
- Isoproterenol inhibits the reaction [Phenylephrine results in increased expression of MYH7 mRNA] (PMID 18851973)
- Metoprolol promotes the reaction [Phenylephrine results in increased expression of MYH7 mRNA] (PMID 17592507)
- N-(2-(4-bromocinnamylamino)ethyl)-5-isoquinolinesulfonamide promotes the reaction [Phenylephrine results in increased expression of MYH7 mRNA] (PMID 18851973)
- N(6)-phenyl-cAMP analog inhibits the reaction [Phenylephrine results in increased expression of MYH7 mRNA] (PMID 18851973)
- Prazosin inhibits the reaction [Phenylephrine results in increased expression of MYH7 mRNA] (PMID 11577024, 17592507)
- Propranolol promotes the reaction [Phenylephrine results in increased expression of MYH7 mRNA] (PMID 17592507)
- S100A6 protein inhibits the reaction [Phenylephrine results in increased expression of MYH7 mRNA] (PMID 15652358)
- S100B protein inhibits the reaction [Phenylephrine results in increased expression of MYH7 mRNA] (PMID 15652358)
- SIRT6 protein affects the reaction [Phenylephrine results in increased expression of MYH7 mRNA] (PMID 27094368)
- SIRT6 protein inhibits the reaction [Phenylephrine results in increased expression of MYH7 mRNA] (PMID 27094368)
- SK-7041 inhibits the reaction [Phenylephrine results in increased expression of MYH7 mRNA] (PMID 19729022)
- spiruchostatin A inhibits the reaction [Phenylephrine results in increased expression of MYH7 mRNA] (PMID 15593114)
- THRB protein inhibits the reaction [Phenylephrine results in increased expression of MYH7 protein] (PMID 11577024)
- trichostatin A inhibits the reaction [Phenylephrine results in increased expression of MYH7 mRNA] (PMID 15593114)
- Triiodothyronine inhibits the reaction [Phenylephrine results in increased expression of MYH7 mRNA] (PMID 11577024)
- Y 27632 inhibits the reaction [Phenylephrine results in increased expression of MYH7 mRNA] (PMID 11739382)
- ZFPM2 protein inhibits the reaction [Phenylephrine results in increased expression of MYH7 mRNA] (PMID 15220332)
- BQ 788 inhibits the reaction [Phenylephrine results in increased expression of MYL2 mRNA] (PMID 15007106)
- cyclo(Trp-Asp-Pro-Val-Leu) inhibits the reaction [Phenylephrine results in increased expression of MYL2 mRNA] (PMID 15007106)
- MYOCD protein promotes the reaction [Phenylephrine results in increased expression of MYL2 protein] (PMID 14676212)
- Uridine Triphosphate inhibits the reaction [MYL2 protein promotes the reaction [Phenylephrine results in increased expression of NPPA protein]] (PMID 14676212)
- MYOCD protein affects the reaction [Phenylephrine results in increased expression of NPPB mRNA] (PMID 16556869)
- MYOCD protein promotes the reaction [Phenylephrine results in increased expression of NPPA protein] (PMID 14676212)
- Phenylephrine promotes the reaction [MYOCD protein binds to NPPA promoter] (PMID 16556869)
- Cyclosporine inhibits the reaction [Phenylephrine results in increased localization of and results in increased activity of NFATC1 protein] (PMID 19349967)
- Phenylephrine results in increased localization of and results in increased activity of NFATC1 protein (PMID 19349967)
- sanggenone C inhibits the reaction [Phenylephrine affects the localization of NFATC1 protein] (PMID 28849031)
- 2-(2-amino-3-methoxyphenyl)-4H-1-benzopyran-4-one inhibits the reaction [Phenylephrine affects the localization of NFATC4 protein] (PMID 11044444)
- Cyclosporine inhibits the reaction [Phenylephrine results in increased localization of NFATC4 protein] (PMID 16055480)
- Tacrolimus inhibits the reaction [Phenylephrine results in increased localization of NFATC4 protein] (PMID 16055480)
- 4-trifluoromethylsalicylic acid inhibits the reaction [Phenylephrine results in decreased expression of NFKBIA protein] (PMID 16421291)
- KN 93 inhibits the reaction [Phenylephrine results in increased degradation of NFKBIA protein] (PMID 15629441)
- NFKBIA protein promotes the reaction [Phenylephrine results in increased expression of NPPA mRNA] (PMID 11381115)
- NOS2 protein results in decreased susceptibility to Phenylephrine (PMID 15902277)
- Prazosin inhibits the reaction [Phenylephrine results in increased expression of NOS2 mRNA] (PMID 15753950)
- Prazosin inhibits the reaction [Phenylephrine results in increased expression of NOS2 protein] (PMID 15753950)
- NOS3 protein affects the susceptibility to Phenylephrine (PMID 11504159)
- NOS3 protein results in decreased susceptibility to Phenylephrine (PMID 10954898)
- NOS3 protein results in increased susceptibility to [Acetylcholine co-treated with Phenylephrine] (PMID 10954898)
- 1,3-dipropyl-8-cyclopentylxanthine inhibits the reaction [[9-(2-hydroxy-3-nonyl)adenine co-treated with 4-nitrobenzylthioinosine] inhibits the reaction [Phenylephrine results in increased expression of NPPA mRNA]] (PMID 19966059)
- 1,3-dipropyl-8-cyclopentylxanthine inhibits the reaction [N(6)-cyclopentyladenosine inhibits the reaction [Phenylephrine results in increased expression of NPPA mRNA]] (PMID 15452191)
- 2-(2-chloro-4-iodophenylamino)-N-cyclopropylmethoxy-3,4-difluorobenzamide inhibits the reaction [Phenylephrine results in increased expression of NPPA protein] (PMID 12513686)
- 2,3-diethyl-4,5-dipropyl-6-phenylpyridine-3-thiocarboxylate-5-carboxylate inhibits the reaction [[9-(2-hydroxy-3-nonyl)adenine co-treated with 4-nitrobenzylthioinosine] inhibits the reaction [Phenylephrine results in increased expression of NPPA mRNA]] (PMID 19966059)
- 2,3-diethyl-4,5-dipropyl-6-phenylpyridine-3-thiocarboxylate-5-carboxylate inhibits the reaction [N(6)-(3-iodobenzyl)-5'-N-methylcarboxamidoadenosine inhibits the reaction [Phenylephrine results in increased expression of NPPA mRNA]] (PMID 15452191)
- 2-(4-(2-carboxyethyl)phenethylamino)-5'-N-ethylcarboxamidoadenosine inhibits the reaction [Phenylephrine results in increased expression of NPPA mRNA] (PMID 15452191, 19966059)
- 2-aminoethoxydiphenyl borate inhibits the reaction [Phenylephrine results in increased expression of NPPA mRNA] (PMID 16787574)
- 2-Chloroadenosine inhibits the reaction [Phenylephrine results in increased expression of NPPA mRNA] (PMID 15452191)
- 4-(3-(2-propyl-3-hydroxy-4-acetyl)phenoxy)propyloxyphenoxy acetic acid inhibits the reaction [Phenylephrine results in increased expression of NPPA mRNA] (PMID 15721863)
- 4-(4-fluorophenyl)-2-(4-hydroxyphenyl)-5-(4-pyridyl)imidazole inhibits the reaction [Phenylephrine results in increased expression of NPPA mRNA] (PMID 25341891)
- 4-trifluoromethylsalicylic acid inhibits the reaction [Phenylephrine results in increased expression of NPPA protein] (PMID 16421291)
- 8-(3-chlorostyryl)caffeine inhibits the reaction [[9-(2-hydroxy-3-nonyl)adenine co-treated with 4-nitrobenzylthioinosine] inhibits the reaction [Phenylephrine results in increased expression of NPPA mRNA]] (PMID 19966059)
- [8-((4-chlorophenyl)thio)cyclic-3',5'-GMP co-treated with PRKG1 protein alternative form] inhibits the reaction [Phenylephrine results in increased expression of NPPA mRNA] (PMID 11799084)
- 8-(4-sulfophenyl)theophylline inhibits the reaction [[9-(2-hydroxy-3-nonyl)adenine co-treated with 4-nitrobenzylthioinosine] inhibits the reaction [Phenylephrine results in increased expression of NPPA mRNA]] (PMID 19966059)
- [9-(2-hydroxy-3-nonyl)adenine co-treated with 4-nitrobenzylthioinosine] inhibits the reaction [Phenylephrine results in increased expression of NPPA mRNA] (PMID 19966059)
- Aldosterone promotes the reaction [Phenylephrine results in increased expression of NPPA mRNA] (PMID 19966502)
- BQ 788 inhibits the reaction [Phenylephrine results in increased expression of NPPA mRNA] (PMID 15007106)
- Caffeine analog inhibits the reaction [2-(4-(2-carboxyethyl)phenethylamino)-5'-N-ethylcarboxamidoadenosine inhibits the reaction [Phenylephrine results in increased expression of NPPA mRNA]] (PMID 15452191)
- CEP-11004 inhibits the reaction [Phenylephrine results in increased secretion of NPPA protein] (PMID 20067472)
- chelerythrine inhibits the reaction [Phenylephrine results in increased expression of NPPA mRNA] (PMID 16787574)
- chelerythrine promotes the reaction [2-aminoethoxydiphenyl borate inhibits the reaction [Phenylephrine results in increased expression of NPPA mRNA]] (PMID 16787574)
- Colforsin inhibits the reaction [Phenylephrine results in increased expression of NPPA mRNA] (PMID 11470465, 18851973)
- Corticosterone promotes the reaction [Phenylephrine results in increased expression of NPPA mRNA] (PMID 16533503)
- cyclo(Trp-Asp-Pro-Val-Leu) inhibits the reaction [Phenylephrine results in increased expression of NPPA mRNA] (PMID 15007106)
- Docosahexaenoic Acids inhibits the reaction [Phenylephrine affects the expression of NPPA protein] (PMID 15258898)
- Fulvestrant inhibits the reaction [[Estradiol co-treated with Phenylephrine] results in increased expression of NPPA protein] (PMID 14718400)
- [GW 501516 binds to PPARD protein] inhibits the reaction [Phenylephrine results in increased expression of NPPA mRNA] (PMID 18701451)
- HS 142-1 promotes the reaction [Phenylephrine results in increased expression of NPPA mRNA] (PMID 10642269)
- HS 142-1 promotes the reaction [Phenylephrine results in increased secretion of NPPA protein] (PMID 10642269)
- Isoproterenol inhibits the reaction [Phenylephrine results in increased expression of NPPA mRNA] (PMID 18851973)
- (+)-JQ1 compound inhibits the reaction [Phenylephrine results in increased expression of NPPA mRNA] (PMID 23939492)
- (+)-JQ1 compound inhibits the reaction [Phenylephrine results in increased expression of NPPA protein] (PMID 23939492)
- kenpaullone promotes the reaction [Phenylephrine results in increased expression of NPPA mRNA] (PMID 25341891)
- leptomycin B inhibits the reaction [Phenylephrine results in increased expression of NPPA mRNA] (PMID 25341891)
- manganese(III)-tetrakis(4-benzoic acid)porphyrin inhibits the reaction [Phenylephrine results in increased expression of NPPA protein] (PMID 25449040)
- Metoprolol promotes the reaction [Phenylephrine results in increased expression of NPPA mRNA] (PMID 17592507)
- N-(2-(4-bromocinnamylamino)ethyl)-5-isoquinolinesulfonamide promotes the reaction [Phenylephrine results in increased expression of NPPA mRNA] (PMID 18851973)
- N-(2-methyl-4,5-bis(methylsulfonyl)benzoyl)guanidine inhibits the reaction [Phenylephrine results in increased expression of NPPA mRNA] (PMID 16513848, 20886221)
- N(6)-(3-iodobenzyl)-5'-N-methylcarboxamidoadenosine inhibits the reaction [Phenylephrine results in increased expression of NPPA mRNA] (PMID 15452191, 19966059)
- N(6)-cyclopentyladenosine inhibits the reaction [Phenylephrine results in increased expression of NPPA mRNA] (PMID 15452191, 19966059)
- N(6)-phenyl-cAMP analog inhibits the reaction [Phenylephrine results in increased expression of NPPA mRNA] (PMID 18851973)
- NPPA protein results in decreased susceptibility to Phenylephrine (PMID 8188982)
- Ouabain promotes the reaction [Phenylephrine results in increased expression of NPPA mRNA] (PMID 17266992)
- paricalcitol inhibits the reaction [Phenylephrine results in increased expression of NPPA mRNA] (PMID 21565836)
- PDE5A protein affects the reaction [Phenylephrine results in increased expression of NPPA mRNA] (PMID 18790048)
- [Phenylephrine co-treated with Oxygen deficiency] results in increased expression of NPPA mRNA (PMID 11042672)
- [pirinixic acid binds to PPARA protein] inhibits the reaction [Phenylephrine results in increased expression of NPPA mRNA] (PMID 18701451)
- polydatin inhibits the reaction [Phenylephrine results in increased expression of NPPA protein] (PMID 25449040)
- Prazosin inhibits the reaction [Phenylephrine results in increased expression of NPPA mRNA] (PMID 17592507)
- Prazosin inhibits the reaction [Phenylephrine results in increased expression of NPPA protein] (PMID 12513686)
- PRKCZ protein affects the reaction [Phenylephrine results in increased expression of NPPA mRNA] (PMID 27094369)
- Propranolol promotes the reaction [Phenylephrine results in increased expression of NPPA mRNA] (PMID 17592507)
- Resveratrol inhibits the reaction [Phenylephrine results in increased expression of NPPA mRNA] (PMID 23297412)
- RGS2 protein inhibits the reaction [Phenylephrine results in increased expression of NPPA mRNA] (PMID 16517124)
- RHOA protein affects the reaction [Phenylephrine results in increased expression of NPPA mRNA] (PMID 10843871)
- Ruthenium Red inhibits the reaction [Phenylephrine results in increased expression of NPPA mRNA] (PMID 20886221)
- sanglifehrin A inhibits the reaction [Phenylephrine results in increased expression of NPPA mRNA] (PMID 20886221)
- SB 203580 inhibits the reaction [Phenylephrine results in increased expression of NPPA mRNA] (PMID 10727428)
- Sildenafil Citrate inhibits the reaction [Phenylephrine results in increased expression of NPPA mRNA] (PMID 18790048)
- SIRT6 protein inhibits the reaction [Phenylephrine results in increased expression of NPPA mRNA] (PMID 27094368)
- SK-7041 inhibits the reaction [Phenylephrine results in increased expression of NPPA mRNA] (PMID 19729022)
- [S-Nitroso-N-Acetylpenicillamine co-treated with PRKG1 protein alternative form] inhibits the reaction [Phenylephrine results in increased expression of NPPA mRNA] (PMID 11799084)
- Spironolactone inhibits the reaction [Phenylephrine results in increased expression of NPPA mRNA] (PMID 19966502)
- TGFB1I1 protein promotes the reaction [Phenylephrine results in increased expression of NPPA mRNA] (PMID 19540241)
- TGFB1I1 protein promotes the reaction [Phenylephrine results in increased expression of NPPA protein] (PMID 19540241)
- trichostatin A inhibits the reaction [Phenylephrine results in increased expression of NPPA mRNA] (PMID 19729022, 25341891)
- triflusal inhibits the reaction [Phenylephrine results in increased expression of NPPA protein] (PMID 16421291)
- U 0126 inhibits the reaction [Phenylephrine results in increased expression of NPPA protein] (PMID 12513686)
- Uridine Triphosphate inhibits the reaction [Phenylephrine results in increased expression of NPPA mRNA] (PMID 14676212)
- xestospongin C inhibits the reaction [Phenylephrine results in increased expression of NPPA mRNA] (PMID 16787574)
- Y 27632 inhibits the reaction [Phenylephrine results in increased expression of NPPA mRNA] (PMID 11739382)
- Y 27632 inhibits the reaction [Phenylephrine results in increased expression of NPPA protein] (PMID 25449040)
- ZFPM2 protein inhibits the reaction [Phenylephrine results in increased expression of NPPA mRNA] (PMID 15220332)
- CEP-11004 inhibits the reaction [Phenylephrine results in increased expression of NPPB mRNA] (PMID 20067472)
- CEP-11004 inhibits the reaction [Phenylephrine results in increased secretion of NPPB protein] (PMID 20067472)
- [GW 501516 binds to PPARD protein] inhibits the reaction [Phenylephrine results in increased expression of NPPB mRNA] (PMID 18701451)
- HS 142-1 promotes the reaction [Phenylephrine results in increased secretion of NPPB protein] (PMID 10642269)
- (+)-JQ1 compound inhibits the reaction [Phenylephrine results in increased expression of NPPB mRNA] (PMID 23939492)
- PDE5A protein affects the reaction [Phenylephrine results in increased expression of NPPB mRNA] (PMID 18790048)
- [pirinixic acid binds to PPARA protein] inhibits the reaction [Phenylephrine results in increased expression of NPPB mRNA] (PMID 18701451)
- PRKCZ protein affects the reaction [Phenylephrine results in increased expression of NPPB mRNA] (PMID 27094369)
- Sildenafil Citrate inhibits the reaction [Phenylephrine results in increased expression of NPPB mRNA] (PMID 18790048)
- SIRT6 protein inhibits the reaction [Phenylephrine results in increased expression of NPPB mRNA] (PMID 27094368)
- NPPC protein affects the susceptibility to Phenylephrine (PMID 17026587)
- SMR3B protein promotes the reaction [NPPC protein affects the susceptibility to Phenylephrine] (PMID 17026587)
- Phenylephrine results in increased expression of and results in increased localization of NR3C2 protein (PMID 19966502)
- Spironolactone inhibits the reaction [Phenylephrine results in increased localization of NR3C2 protein] (PMID 19966502)
- NTS protein results in decreased susceptibility to Phenylephrine (PMID 2326505)
- 4-(4-fluorophenyl)-2-(4-hydroxyphenyl)-5-(4-pyridyl)imidazole inhibits the reaction [Phenylephrine results in decreased expression of NUP62 protein] (PMID 25341891)
- leptomycin B inhibits the reaction [Phenylephrine results in decreased expression of NUP62 protein] (PMID 25341891)
- trichostatin A inhibits the reaction [Phenylephrine results in decreased expression of NUP62 protein] (PMID 25341891)
- Adenosine Triphosphate promotes the reaction [Phenylephrine results in increased secretion of OXT protein] (PMID 11102496)
- pyridoxal phosphate-6-azophenyl-2',4'-disulfonic acid inhibits the reaction [[Phenylephrine co-treated with Adenosine Triphosphate] results in increased secretion of OXT protein] (PMID 11102496)
- Phenylephrine inhibits the reaction [Iodine-131 inhibits the reaction [PAFAH1B1 protein binds to SOX2 protein]] (PMID 32278511)
- Phenylephrine inhibits the reaction [Iodine-131 results in decreased expression of PAFAH1B1 protein] (PMID 32278511)
- Phenylephrine inhibits the reaction [Oxygen deficiency results in increased cleavage of PARP1 protein] (PMID 11042672)
- Phenylephrine promotes the reaction [Iodine-131 results in increased expression of PCNA protein] (PMID 32278511)
- PDE1A protein promotes the reaction [Phenylephrine results in decreased activity of PRKG1 protein] (PMID 19797176)
- 4-(3-(2-propyl-3-hydroxy-4-acetyl)phenoxy)propyloxyphenoxy acetic acid inhibits the reaction [Phenylephrine results in decreased expression of PDK4 mRNA] (PMID 15721863)
- parthenolide inhibits the reaction [Phenylephrine results in decreased expression of PDK4 mRNA] (PMID 15728586)
- Calcium inhibits the reaction [Phenylephrine results in decreased activity of PKLR protein] (PMID 747652)
- PLA2G6 protein affects the susceptibility to Phenylephrine (PMID 17885217)
- Indomethacin inhibits the reaction [Phenylephrine results in increased secretion of POMC protein alternative form] (PMID 10898105)
- AICA ribonucleotide inhibits the reaction [Phenylephrine results in decreased expression of PPARA mRNA] (PMID 19699196)
- AICA ribonucleotide inhibits the reaction [Phenylephrine results in decreased expression of PPARA protein] (PMID 19699196)
- [pirinixic acid binds to PPARA protein] inhibits the reaction [Phenylephrine results in increased activity of RELA protein] (PMID 18701451)
- [4-(3-(2-propyl-3-hydroxy-4-acetyl)phenoxy)propyloxyphenoxy acetic acid results in increased activity of PPARD protein] which results in decreased susceptibility to Phenylephrine (PMID 15721863)
- [GW 501516 binds to PPARD protein] inhibits the reaction [Phenylephrine results in increased activity of RELA protein] (PMID 18701451)
- geranylgeraniol inhibits the reaction [Simvastatin inhibits the reaction [Phenylephrine results in increased phosphorylation of PPP1R12A protein]] (PMID 24449418)
- manganese(III)-tetrakis(4-benzoic acid)porphyrin inhibits the reaction [Phenylephrine results in increased phosphorylation of PPP1R12A protein] (PMID 25449040)
- Phenylephrine promotes the reaction [RHOA protein results in increased phosphorylation of PPP1R12A protein] (PMID 24449418)
- polydatin inhibits the reaction [Phenylephrine results in increased phosphorylation of PPP1R12A protein] (PMID 25449040)
- Simvastatin inhibits the reaction [Phenylephrine promotes the reaction [RHOA protein results in increased phosphorylation of PPP1R12A protein]] (PMID 24449418)
- Simvastatin inhibits the reaction [Phenylephrine results in increased phosphorylation of PPP1R12A protein] (PMID 24449418)
- Y 27632 inhibits the reaction [Phenylephrine results in increased phosphorylation of PPP1R12A protein] (PMID 25449040)
- geranylgeraniol inhibits the reaction [Simvastatin inhibits the reaction [Phenylephrine results in increased phosphorylation of PPP1R14A protein]] (PMID 24449418)
- Phenylephrine promotes the reaction [RHOA protein results in increased phosphorylation of PPP1R14A protein] (PMID 24449418)
- Simvastatin inhibits the reaction [Phenylephrine promotes the reaction [RHOA protein results in increased phosphorylation of PPP1R14A protein]] (PMID 24449418)
- Simvastatin inhibits the reaction [Phenylephrine results in increased phosphorylation of PPP1R14A protein] (PMID 24449418)
- paricalcitol inhibits the reaction [Phenylephrine results in increased expression of PRKCA protein modified form] (PMID 21565836)
- Phenylephrine results in increased phosphorylation of and results in increased activity of PRKCA protein (PMID 16809552)
- Phenylephrine promotes the reaction [RBCK1 protein binds to PRKCB protein] (PMID 17121852)
- RBCK1 protein inhibits the reaction [Phenylephrine results in increased expression of PRKCB protein] (PMID 17121852)
- [chelerythrine results in decreased activity of PRKCE protein] which results in decreased susceptibility to Phenylephrine (PMID 12700091)
